Organism: Saccharomyces cerevisiae S288C
Source: Saccharomyces Genome Database

Repressed targets (4):
- SIT1 (YEL065W), siderophore transporter
- ARN1 (YHL040C), siderophore transporter
- NDC80 (YIL144W), kinetochore-associated Ndc80 complex subunit NDC80: functional complementation, meiotic prophase I
- FIT3 (YOR383C), Fit3p

Regulator: SET2
Regulator gene: YJL168C, histone methyltransferase SET2
